Pathway figure: Multifunctional role and mechanism of IMφs in NEC pathogenesis
Paper: New insights into intestinal macrophages in necrotizing enterocolitis: the multi-functional role and promising therapeutic application. Jiaqi Wei, et al. Front Immunol. 2023;14(9543):1261010. PMC10568316, F1
Candidate Homo sapiens genes, from OCR of the figure and alias matching: TNF, IGF1, ARG1, CXCL5, BMP2

Caption: The multifunctional role and mechanism of IMφs in NEC pathogenesis. During intestinal inflammation of NEC, inflammatory monocytes and neutrophils are sequentially recruited to mount an immune response to the stimulations of environmental, dietary, and bacterial factors. (1) Immature intestinal development induces to the immature function of IMφs in preterm infants, including excessive inflammation response, immature intestinal motility and intestinal microvascular development. (2) The pro-inflammatory cytokines and regenerative signals released by IMφs affects the gap junction of IECs and repair function of intestinal epithelial barrier. (3) Alterations in gut microbiota makes the decreased engulfing of IMφs to them and reduced the differentiation of CD206+ M2 macrophage, leading to differentiation defect of stem cells. The metabolites of microbiota also regulate the inflammatory state of IMφs in NEC. (4) Red blood cell transfusion activates inflammation pathways in IMφs to expand inflammatory response of intestine.
